Text mining of the figure suggests these Homo sapiens genes: AKT3, AKT1, AKT2, PTEN

Caption: Schematic cartoon showing the proposed signalling pathway linking lncRNA CHAR to CH. lncRNA CHAR is down‐regulated in pathological CH; down‐regulation of CHAR weakens its ceRNA action on miR‐20b to increase the functional level of this miRNA; up‐regulation of miR‐20b represses its target gene PTEN leading to enhanced activation of AKT and consequent exaggeration of CH. This suggests a new signalling pathway: CHAR↓ → miR‐20b↑ → PTEN↓ → p‐AKT↑ → CH. CHAR, cardiac hypertrophy‐associated regulator; lncRNA, Long non‐coding RNA; PTEN, Phosphatase and tensin homolog
Paper: Long non‐coding RNA cardiac hypertrophy‐associated regulator governs cardiac hypertrophy via regulating miR‐20b and the downstream PTEN/AKT pathway. Mingyu Zhang, et al. J Cell Mol Med. 2019 Nov;23(11):7685-7698. PMC6815784, Figure 6
Pathway figure: Schematic cartoon showing the proposed signalling pathway linking lncRNA CHAR to CH
